Regulator: CDX4 (caudal type homeobox 4)
Organism: Homo sapiens
Source: CollecTRI2
Regulator class: DNA-binding transcription factor
Content: signed links from curated resources and from text mining of abstracts (ExTRI2); counts in brackets are statements of an increase or a decrease

Activated targets (4):
- HOXA10 (homeobox A10): ExTRI2 (6 up, 0 down); PMID 21471217, 23038246, 27340869, 25531430
- CDX4 (caudal type homeobox 4): GOA; PMID 21471217
- HOXA9 (homeobox A9): ExTRI2, GEREDB (3 up, 0 down); PMID 17183676, 27340869, 25531430
- ITGB3 (integrin subunit beta 3): ExTRI2; PMID 27340869

Repressed targets (4):
- BGLAP (bone gamma-carboxyglutamate protein): ExTRI2; PMID 36672939
- HOXA5 (homeobox A5): ExTRI2; PMID 15684390
- RUNX2 (RUNX family transcription factor 2): ExTRI2; PMID 36672939
- SP7 (Sp7 transcription factor): ExTRI2; PMID 36672939

Targets with no sign in the literature, given a positive sign by the database's default rules (1):
- INS (insulin): ExTRI2; PMID 18274620
